# Nalpha-Acetylpeptide
KEGG compound C03011

[Properties]
Formula: C4H6NO3R(C2H2NOR)n

[Comment]
Generic compound in reaction hierarchy

[Cross-references]
PubChem: 5918
ChEBI: 18061
